MNXR184831: PepB aminopeptidase

Reaction: a proteinogenic amino acid + N-Terminal amino acid = PepB-Aminopeptidase-Substrates + H2O
Not balanced or not checked.
EC numbers: 3.4.11.23 (PepB aminopeptidase)

The same reaction in each source database:
- ModelSEED rxn42870: H2O + PepB-Aminopeptidase-Substrates = N-Terminal amino acid + Amino-Acids-20
